Organism: Homo sapiens
Source: TCDB, family

Members (30):
ATP10A, ATP10D, ATP11A, ATP11B, ATP11C, ATP12A, ATP13A1, ATP13A2, ATP13A4, ATP1A1, ATP1A2, ATP1A3, ATP1B1, ATP1B3, ATP2A2, ATP2B1, ATP2B2, ATP2B3, ATP2B4, ATP2C1, ATP2C2, ATP4A, ATP4B, ATP7A, ATP7B, ATP8A1, ATP8B1, ATP9A, Q58I19, TMEM94

Category: P-type ATPase (P-ATPase)